Pathway figure: Interaction between gut microbiome and anti-tumor drug therapy
Paper: The interaction between gut microbiome and anti-tumor drug therapy. Chen Fu, et al. Am J Cancer Res. 2021;11(12):5812-5832. PMC8727820, F3
Possible Homo sapiens genes, matched automatically to the figure's text: CTNNB1, KRT7, IRAK1, CCND1, MYD88, STAT3, RHEB, MTOR, BAX, BCL2, LTA

Caption: Effect of the gut microbiome on tumor cell pathways. A. ETBF can stimulate the overexpression of BFAL1, BFAL1, and miR-155-5p, moreover, miR -200a-3p competitively binds to activate the RHEB/mTOR pathway and promote tumor growth. BFT secreted by ETBF binds to the receptors of tumor epithelial cells to increase the permeability of epithelial cells and stimulate the degradation of the tumor suppressor protein E-cadherin, enhances β-catenin nuclear signal transduction, increases the expression of oncogene c-Myc, and promote the proliferation of cancer cells. B. Clostridium butyricum can be regulated by Wnt signaling, and intestinal microbiota inhibits the development of intestinal tumors. It may also regulate colon cancer by inhibiting the NF-κB pathway and promoting apoptosis. C. Fusobacterium nuclei increase the expression of KRT7-AS/KRT7 by activating the NF-κB pathway. It activates the IL-6/p-STAT3/c-MYC signaling pathway in a TLR4-dependent manner. Activating the TLR4/MYD88/NK-κB pathway upregulates MicroRNA-21 expression. D. In aging hepatic stellate cells in the tumor microenvironment, the COX2 pathway driven by intestinal microbes produces the lipid mediator PGE2, thereby inhibiting tumor immunity.
